Pathway: purine nucleoside salvage
Organism: Thermococcus kodakarensis (strain ATCC BAA-918 / JCM 12380 / KOD1) (Pyrococcus kodakaraensis (strain KOD1))

Class: Purine metabolism

Member: Probable 6-oxopurine nucleoside phosphorylase, gene TK1482, UniProt Q5JJB8, EC 2.4.2.1
  a purine D-ribonucleoside + phosphate = a purine nucleobase + alpha-D-ribose 1-phosphate [RHEA:19805] PMID:25822915
  guanosine + phosphate = alpha-D-ribose 1-phosphate + guanine [RHEA:13233] PMID:25822915
  inosine + phosphate = alpha-D-ribose 1-phosphate + hypoxanthine [RHEA:27646]
  Evidence for the pathway: by sequence model
